# L-Cysteate + NADH + H+ <=> 3-Sulfino-L-alanine + H2O + NAD+
KEGG reaction R02434

Equation
L-Cysteate + NADH + H+ <=> 3-Sulfino-L-alanine + H2O + NAD+

Compounds
  H2O (C00001, H2O)
  NAD+ (C00003, C21H28N7O14P2)
  NADH (C00004, C21H29N7O14P2)
  H+ (C00080, H)
  L-Cysteate (C00506, C3H7NO5S)
  3-Sulfino-L-alanine (C00606, C3H7NO4S)

Substrate-product pairs
  NAD+ / NADH (RC00001)
  L-Cysteate / 3-Sulfino-L-alanine (RC00580)

Pathways
  Taurine and hypotaurine metabolism (map00430)

Comment
  cysteinesulfinic acid dehydrogenase
